Reaction: H2O + p-Nitrophenyl uridine 5'-phosphate <-> UMP + p-Nitrophenol (SABIO-RK)

Rattus norvegicus: phosphodiesterase I (EC 3.1.4.1). Source: A new phosphodiesterase forming nucleoside 5'-monophosphate from rat liver. Its partial purification and substrate specificity for nicotinamide adenine dinucleotide and oligonucleotides (PMID 4294333).
  p-Nitrophenyl uridine 5'-phosphate + H2O => p-Nitrophenol + UMP; tissue liver; pH 9, 37 °C; specific enz. activity 0.0012 katal g^-1, Km(p-Nitrophenyl uridine 5'-phosphate) 0.00041 M, concentration(p-Nitrophenyl uridine 5'-phosphate) 0.0005 M